OTUD4 (Homo sapiens): relations recorded in Comparative Toxicogenomics Database
Gene-to-gene relations here were derived automatically, often by joining two papers through a shared chemical. They need not mean that one gene acts on the other.

OTUD4 has its expression controlled by NOG [PMID 27188386].
OTUD4 has its state changed by OGA.
OTUD4 is affected by 17beta-estradiol [PMID 31614463]; 4,4'-sulfonyldiphenol [PMID 31601247]; CGP 52608 [PMID 28238834]; FR900359 [PMID 37730182]; Resveratrol [PMID 23557933]; aflatoxin B1 [PMID 27153756]; aristolochic acid A [PMID 33212167]; benzo[a]pyrene diol epoxide I [PMID 19150397]; butanal [PMID 26079696]; caffeine [PMID 35688186]; copper(II) oxide [PMID 22077320]; copper(II) sulfate [PMID 19549813]; dorsomorphin [PMID 27188386]; enzyme inhibitor [PMID 23301498]; folic acid [PMID 21867686]; geldanamycin [PMID 26705709]; paracetamol [PMID 22230336]; pentanal [PMID 26079696]; ribonucleotide; thimerosal [PMID 27188386]; torcetrapib [PMID 23228038]; trichostatin A [PMID 26272509, 27188386]; vorinostat [PMID 27188386].
OTUD4 is in a complex with RORA.